Organism: Pseudomonas aeruginosa PAO1
Location: Cytoplasmic
General function: regulation of transcription, DNA-templated
Specific function: sequence-specific DNA binding transcription factor activity

Protein: probable transcriptional regulator (PA2121)